Pathway: lipoprotein biosynthesis (diacylglyceryl transfer)
Organism: Nitrosomonas europaea (strain ATCC 19718 / CIP 103999 / KCTC 2705 / NBRC 14298)

Class: Protein modification

Member: Phosphatidylglycerol--prolipoprotein diacylglyceryl transferase, gene lgt (NE0105), UniProt Q820A4, EC 2.5.1.145
  L-cysteinyl-[prolipoprotein] + a 1,2-diacyl-sn-glycero-3-phospho-(1'-sn-glycerol) = an S-1,2-diacyl-sn-glyceryl-L-cysteinyl-[prolipoprotein] + sn-glycerol 1-phosphate + H(+) [RHEA:56712]
  Location: Cell inner membrane; Multi-pass membrane protein
  Evidence for the pathway: by sequence model
